Organism: Haemophilus somnus 2336
Source: RegPrecise 3
Regulator type: RNA regulatory element
Size: 2 genes in 1 operons
Method: comparative genomics reconstruction; positions are relative to the first gene's start codon

Regulated operons:
Operon rplJ-rplL
  Element: TGACCTCTCAAGCCC... at -194 (score 20.1)
  rplJ (HSM_0038): LSU ribosomal protein L10p (P0)
  rplL (HSM_0039): LSU ribosomal protein L7/L12 (P1/P2)

Regulon: L10_leader regulon
Biological process: Ribosome biogenesis
Regulator family: RF00557
Regulog: L10_leader - Pasteurellales
